# Hace1 (HECT domain and ankyrin repeat containing, E3 ubiquitin protein ligase 1)

Organism: Mus musculus
Source: UbiBrowser, known E3 ligase substrates

E3 family: HECT

Substrates (1):
- Fn1 (fibronectin 1): We revealed that HACE1 promoted the K27 ubiquitination of fibronectin and regulated its secretion; PMID 29515254
